Decrease, Lung function
Key event 1250, AOP-Wiki

Level of organisation: Individual
Component: process respiratory function trait (VT:0002327), action decreased
Upstream events: Increase, Mucin production; Inhibition of lung surfactant function; Alveolar collapse; Loss of alveolar capillary membrane integrity; Reduced tidal volume; Mucociliary Clearance, Decreased
Taxa (evidence): human (high)
Life stages: Adult (high)
Sex: Mixed (high)

Part of:
- EGFR Activation Leading to Decreased Lung Function (AOP 148, as adverse outcome)
- Lung surfactant function inhibition leading to decreased lung function (AOP 302, as adverse outcome)
- Oxidative stress Leading to Decreased Lung Function (AOP 411, as adverse outcome)
- Aryl hydrocarbon receptor activation leading to impaired lung function through AHR-ARNT toxicity pathway (AOP 418, as key event)
- Aryl hydrocarbon receptor activation leading to impaired lung function through P53 toxicity pathway (AOP 419, as adverse outcome)
- Oxidative stress Leading to Decreased Lung Function via CFTR dysfunction (AOP 424, as adverse outcome)
- Oxidative Stress Leading to Decreased Lung Function via Decreased FOXJ1 (AOP 425, as adverse outcome)

How it works:
Lung function is a clinical term referring to the physiological functioning of the lungs, most often in association with the tests used to assess it. Lung function loss can be caused by acute or chronic exposure to airborne toxicants or by an intrinsic disease of the respiratory system.
Although signs of cellular injury are typically exhibited first in the nose and larynx, alveolar-capillary barrier breakdown may ultimately arise and result in local edema (Miller and Chang, 2003). Clinically, bronchoconstriction and hypoxia are seen in the acute phase, with affected subjects exhibiting shortness of breath (dyspnea) and low blood oxygen saturation, and with reduced lung function indices of airflow, lung volume and gas exchange (Hert and Albert, 1994; and How it is Measured or Detected;). When alveolar damage is extensive, the reduced lung function can develop into acute respiratory distress syndrome (ARDS). This severe compromise of lung function is reflected by decreased gas exchange indices (PaO2/FIO2 ≤200 mmHg, due to hypoxemia and impaired excretion of carbon dioxide), increased pulmonary dead space and decreased respiratory compliance (Matthay et al., 2019). Acute inhalation exposures to chemical irritants such as ammonia, hydrogen chloride, nitrogen oxides and ozone typically cause local edema that manifests as dyspnea and hypoxia. In cases where a breakdown of the alveolar capillary function ensues, ARDS develops. ARDS has a particularly high risk of mortality, estimated to be 30-40% (Gorguner and Akgun, 2010; Matthay et al., 2018; Reilly et al., 2019).
Lung function decrease due to reduction in lung volume is seen in pulmonary fibrosis, which can be linked to chronic exposures to e.g. silica, asbestos, metals, agricultural and animal dusts (Meltzer and Noble, 2008; Cheresh et al., 2013; Cosgrove, 2015; Trethewey and Walters, 2018). Additionally. decreased lung function occurs in pleural disease, chest wall and neuromuscular disorders, because of obesity and following pneumectomy (Moore, 2012). Decreased lung function can also be a result of narrowing of the airways by inflammation and mucus plugging resulting in airflow limitation. Decreased lung function is a feature of obstructive pulmonary diseases (e.g. asthma, COPD) and linked to a multitude of causes, including chronic exposure to cigarette smoke, dust, metals, organic solvents, asbestos, pathogens or genetic factors.

How it is measured or detected:
Pulmonary function tests are a group of tests that evaluate several parameters indicative of lung size, air flow and gas exchange. Decreased lung function can manifest in different ways, and individual circumstances, including potential exposure scenarios, determine which test is used. The section outlines the tests used to evaluate lung function in humans (https://www.nhlbi.nih.gov/health-topics/pulmonary-function-tests, accessed 22 March 2021) and in experimental animals.
Lung function tests used to evaluate human lung function
The most common (“gold standard”) lung function test in human subjects is spirometry. Spirometry results are primarily used for diagnostic purposes, e.g. to discriminate between obstructive and restrictive lung diseases, and for determining the degree of lung function impairment. Specific criteria for spirometry tests have been outlined in the American Thoracic Society (ATS) and the European Respiratory Society (ERS) Task Force guidelines (Graham et al., 2019). These guidelines consist of detailed recommendations for the preparation and conduct of the test, instruction of the person tested, as well as indications and contraindications, and are complemented by additional guidance documents on how to interpret and report the test results (Pellegrino et al., 2005; Culver et al., 2017).
Spirometry measures several different parameters during forceful exhalation, including:
- Forced expiratory volume in 1 s (FEV1), the maximum volume of air that can forcibly be exhaled during the first second following maximal inhalation
- Forced vital capacity (FVC), the maximum volume of air that can forcibly be exhaled following maximal inhalation
- Vital capacity (VC), the maximum volume of air that can be exhaled when exhaling as fast as possible
- FEV1/FVC ratio
- Peak expiratory flow (PEF), the maximal flow that can be exhaled when exhaling at a steady rate
- Forced expiratory flow, also known as mid-expiratory flow; the rates at 25%, 50% and 75% FVC are given
- Inspiratory vital capacity (IVC), the maximum volume of air that can be inhaled after a full expiration
A reduced FEV1, with normal or reduced VC, normal or reduced FVC, and a reduced FEV1/FVC ratio are indices of airflow limitation, i.e., airway obstruction as seen in COPD (Moore, 2012). In contrast, airway restriction is demonstrated by a reduction in FVC, normal or increased FEV1/FVC ratio, a normal spirometry trace and potentially a high PEF (Moore, 2012).
Lung capacity or lung volumes can be measured using one of three basic techniques: 1) plethysmography, 2) nitrogen washout, or 3) helium dilution. Plethysmography consists of a series of sequential measurements in a body plethysmograph, starting with the measurement of functional residual capacity (FRC), the volume of gas present in the lung at end-expiration during tidal breathing. Once the FRC is known, expiratory reserve volume (ERV; the volume of gas that can be maximally exhaled from the end-expiratory level during tidal breathing, i.e., the FRC), vital capacity (VC; the volume change at the mouth between the positions of full inspiration and complete expiration), and inspiratory capacity (IC; the maximum volume of air that can be inhaled from FRC) are determined, and total lung capacity (TLC; the volume of gas in the lungs after maximal inspiration, or the sum of all volume compartments) and residual volume (RV; the volume of gas remaining in the lung after maximal exhalation) are calculated (Weinstock and McCannon, 2017).
The other two techniques used to measure lung volumes—helium dilution and nitrogen washout—are based on the principle of conservation of mass: [initial gas concentration] x [initial volume of the system] = [final gas concentration] x [final volume of the system]. The nitrogen washout method is based on the fact that nitrogen is present in the air, at a relatively constant amount. The subject is given 100% oxygen to breathe, and the expired gas, which contains nitrogen in the lung at the beginning of the test, is collected. When no more nitrogen is noted in the expirate, the volume of air expired and the entire amount of nitrogen in that volume are measured, and the initial volume of the system (FRC) can be calculated. In the helium dilution method, a known volume and concentration of helium is inhaled by the subject. Helium, an inert gas that is not absorbed significantly from the lungs, is diluted in proportion to the lung volume to which it is added. The final concentration of helium is then measured and FRC calculated (Weinstock and McCannon, 2017).
Measurements of lung volumes in humans are technically more challenging than spirometry. However, they complement spirometry (which cannot determine lung volumes) and may be a preferred means of lung function assessment when subject compliance cannot be reasonably expected (e.g. in pediatric subjects) or where forced expiratory maneuvers are not possible (e.g. in patients with advanced pulmonary fibrosis). There are recommended standards for lung volume measurements and their interpretation in clinical practice, issued by the ATS/ERS Task Force (Wanger et al., 2005; Criée et al., 2011).
Finally, indices of gas exchange across the alveolar-capillary barrier are tested by diffusion capacity of carbon monoxide (DLCO) studies (also referred to as transfer capacity of carbon monoxide, TLCO). The principle of the test is the increased affinity of hemoglobin to preferentially bind carbon monoxide over oxygen (Weinstock and McCannon, 2017). Complementary to spirometry and lung volume measurements, DLCO provides information about the lung surface area available for gas diffusion. Therefore, it is sensitive to any structural changes affecting the alveoli, such as those accompanying emphysema, pulmonary fibrosis, pulmonary edema, and ARDS. Recommendations for the standardization of the test and its evaluation have been outlined by the ATS/ERS Task Force (Graham et al., 2017). An isolated reduction in DLCO with normal spirometry and in absence of anemia suggests an injury to the alveolar-capillary barrier, as for example seen in the presence of pulmonary emboli or in patients with pulmonary hypertension (Weinstock and McCannon, 2017; Lettieri et al., 2006; Seeger et al., 2013). Reduced DLCO together with airflow obstruction (i.e., reduced FEV1) indicates lung parenchymal damage and is commonly observed in smokers and in COPD patients (Matheson et al., 2007; Harvey et al., 2016), whereas reduced DLCO with airflow restriction is seen in patients with interstitial lung diseases (Dias et al., 2014; Kandhare et al., 2016).
Lung function tests used to evaluate experimental animal lung function
Because spirometry requires active participation and compliance of the subject, it is not commonly used in animal studies. However, specialized equipment such as the flexiVent system (SCIREQ®) are available for measuring FEV, FVC and PEF in anesthetized and tracheotomized small laboratory animals. Other techniques such as plethysmography or forced oscillation are increasingly preferred for lung function assessment in small laboratory animals (McGovern et al., 2013; Bates, 2017).
In small laboratory animals, plethysmography can be used to determine respiratory physiology parameters (minute volume, respiratory rate, time of pause and time of break), lung volume and airway resistance of conscious animals. Both whole body and head-out plethysmography can be applied, although there is a preference for the latter in the context of inhalation toxicity studies, because of its higher accuracy and reliability (OECD, 2018a; Hoymann, 2012).
Gas diffusion tests are not frequently performed in animals, because reproducible samplings of alveolar gas are difficult and technically challenging (Reinhard et al., 2002; Fallica et al., 2011). Modifications to the procedure employed in humans have, however, open possibilities to obtain a human-equivalent DLCO measure or the diffusion factor for carbon monoxide (DFCO)—a variable closely related to DLCO, which can inform on potential structural changes in the lungs that have an effect on gas exchange indices (Takezawa et al., 1980; Dalbey et al., 1987; Fallica et al., 2011; Limjunyawong et al., 2015).

Taxonomic applicability:
Pulmonary function tests reflect the physiological working of the lungs. Therefore, the AO is applicable to a variety of species, including (but not limited to) rodents, rabbits, pigs, cats, dogs, horses and humans, independent of life stage and gender.

References:
Ackermann-Liebrich, U., Leuenberger, P., Schwartz, J., Schindler, C., Monn, C., Bolognini, G., et al. (1997). Lung function and long term exposure to air pollutants in Switzerland. Study on Air Pollution and Lung Diseases in Adults (SAPALDIA) Team. Am. J. Resp. Crit. Care Med. 155, 122-129.
Adam, M., Schikowski, T., Carsin, A.E., Cai, Y., Jacquemin, B., Sanchez, M., et al. (2015). Adult lung function and long-term air pollution exposure. ESCAPE: a multicentre cohort study and meta-analysis. Eur. Resp. J. 45, 38-50.
Andersen, M.H.G., Frederiksen, M., Saber, A.T., Wils, R.S., Fonseca, A.S., Koponen, I.K., et al. (2019). Health effects of exposure to diesel exhaust in diesel-powered trains. Part. Fibre Toxicol. 16, 21.
Ashley, F., Kannel, W.B., Sorlie, P.D., and Masson, R. (1975). Pulmonary function: relation to aging, cigarette habit, and mortality: the Framingham Study. Ann. Int. Med. 82, 739-745.
Bates, J.H.T. (2017). CO
Bergstra, A.D., Brunekreef, B., and Burdorf, A. (2018). The effect of industry-related air pollution on lung function and respiratory symptoms in school children. Environm. Health 17, 30.
Baumgartner, K.B., Samet, J.M., Coultas, D.B., Stidley, C.A., Hunt, W.C., Colby, T.V., and J.A. Waldron (2000). Occupational and environmental risk factors for idiopathic pulmonary fibrosis: a multicenter case-control study. Collaborating Centers. Am. J. Epidemiol. 152, 307-315.
Broekema, M., ten Hacken, N.H., Volbeda, F., Lodewijk, M.E., Hylkema, M.N., Postma, D.S., et al. (2009). Airway epithelial changes in smokers but not in ex-smokers with asthma. Am. J. Resp. Crit. Care Med. 180, 1170-1178.
Celli, B. R. (2010). Predictors of mortality in COPD. Respir. Med. 104, 773-779.
Cheresh, P., Kim, S.J., Tulasiram, S., and D.W. Kamp (2013). Oxidative stress and pulmonary fibrosis. Biochim. Biophys. Acta, 1832, 1028–1040.
Cosgrove, M.P. (2015). Pulmonary fibrosis and exposure to steel welding fume. Occup. Med. 65, 706-712.
Criée, C.P., Sorichter, S., Smith, H.J., Kardos, P., Merget, R., Heise, D., Berdel, D., Köhler, D., Magnussen, H., Marek, W. and H. Mitfessel (2011). Body plethysmography–its principles and clinical use. Respir. Med. 105, 959-971.
Dalbey, W., Henry, M., Holmberg, R., Moneyhun, J., Schmoyer, R. and S. Lock (1987). Role of exposure parameters in toxicity of aerosolized diesel fuel in the rat. J. Appl. Toxicol. 7, 265-275.
Dias, O.M., Baldi, B.G., Costa, A.N., C.R. Carvalho (2014). Combined pulmonary fibrosis and emphysema: an increasingly recognized condition. J. Bras. Pneumol. 40, 304-312.
Fallica, J., Das, S., Horton, M., and W. Mitzner (2011). Application of carbon monoxide diffusing capacity in the mouse lung. J. Appl. Physiol. 110, 1455–1459.
Forbes, L.J., Kapetanakis, V., Rudnicka, A.R., Cook, D.G., Bush, T., Stedman, J.R., et al. (2009). Chronic exposure to outdoor air pollution and lung function in adults. Thorax 64, 657-663.
Gold, D.R., Wang, X., Wypij, D., Speizer, F.E., Ware, J.H., and Dockery, D.W. (1996). Effects of cigarette smoking on lung function in adolescent boys and girls. N. Engl. J. Med. 335, 931-937.
Gorguner, M., and M. Akgun (2010). Acute inhalation injury. Euras. J. Med. 42, 28–35.
Graham, B.L., Brusasco, V., Burgos, F., Cooper, B.G., Jensen, R., Kendrick, A., MacIntyre, N.R., Thompson, B.R. and J. Wanger (2017). 2017 ERS/ATS standards for single-breath carbon monoxide uptake in the lung. Eur. Respir. J. 49, 1600016.
Graham, B.L., Steenbruggen, I., Miller, M.R., Barjaktarevic, I.Z., Cooper, B.G., Hall, G.L., Hallstrand, T.S., Kaminsky, D.A., McCarthy, K., McCormack, M.C. and C.E. Oropez (2019). Standardization of spirometry 2019 update. An official American Thoracic Society and European Respiratory Society technical statement. Am. J. Respir. Crit. Care Med. 200, e70-e88.
Harvey, B.G., Strulovici-Barel, Y., Kaner, R.J., Sanders, A., Vincent, T.L., Mezey, J.G. and R.G. Crystal (2016). Progression to COPD in smokers with normal spirometry/low DLCO using different methods to determine normal levels. Eur. Respir. J. 47, 1888-1889.
Hert, R. and R.K. Albert (1994). Sequelae of the adult respiratory distress syndrome. Thorax 49, 8-13.
Hoymann, H.G. (2012). Lung function measurements in rodents in safety pharmacology studies. Front. Pharmacol. 3, 156.
Johnson, J. D., and W. M. Theurer (2014). A stepwise approach to the interpretation of pulmonary function tests. Am. Fam. Phys. 89, 359-366.
Kandhare, A.D., Mukherjee, A., Ghosh, P. and S.L. Bodhankar (2016). Efficacy of antioxidant in idiopathic pulmonary fibrosis: A systematic review and meta-analysis. EXCLI J. 15, 636.
Kim, C.S., Alexis, N.E., Rappold, A.G., Kehrl, H., Hazucha, M.J., Lay, J.C., et al. (2011). Lung function and inflammatory responses in healthy young adults exposed to 0.06 ppm ozone for 6.6 hours. Am. J. Respir. Crit. Care Med. 183, 1215-1221.
Kuperman, A.S., and Riker, J.B. (1973). The variable effect of smoking on pulmonary function. Chest 63, 655-660.
Lee, H. M., Liu, M. A., Barrett-Connor, E., and N. D. Wong (2014). Association of Lung Function with Coronary Heart Disease and Cardiovascular Disease Outcomes in Elderly: The Rancho Bernardo Study. Respir. Med. 108, 1779–1785.
Lettieri, C.J., Nathan, S.D., Barnett, S.D., Ahmad, S. and A.F. Shorr (2006). Prevalence and outcomes of pulmonary arterial hypertension in advanced idiopathic pulmonary fibrosis. Chest 129, 746-752.
Limjunyawong, N., Fallica, J., Ramakrishnan, A., Datta, K., Gabrielson, M., Horton, M., and W. Mitzner (2015). Phenotyping mouse pulmonary function in vivo with the lung diffusing capacity. JoVE 95, e52216.
Matheson, M.C., Raven, J., Johns, D.P., Abramson, M.J. and E.H. Walters (2007). Associations between reduced diffusing capacity and airflow obstruction in community-based subjects. Respir. Med. 101, 1730-1737.
Matthay, M.A., Zemans, R.L., Zimmerman, G.A., Arabi, Y.M., Beitler, J.R., Mercat, A., Herridge, M., Randolph, A.G. and C.S. Calfee (2019). Acute respiratory distress syndrome. Nature Reviews Disease Primers 5, 1-22.
McGovern, T.K., Robichaud, A., Fereydoonzad, L., Schuessler, T.F., and J.G. Martin (2013) Evaluation of respiratory system mechanics in mice using the forced oscillation technique. JoVE 75, e50172.
Meltzer, E.B., and P.W. Noble (2008). Idiopathic pulmonary fibrosis. Orphanet J. Rare Dis. 3, 8.
Miller, K. and A. Chang (2003). Acute inhalation injury. Emerg. Med. Clin. N. Am. 21, 533-557.
Miller, M.R., Crapo, R., Hankinson, J., Brusasco, V., Burgos, F., Casaburi, R., Coates, A., Enright, P., van der Grinten, C.M., and P. Gustafsson (2005a). General considerations for lung function testing. Eur. Respir. J. 26, 153-161.
Miller, M.R., Hankinson, J., Brusasco, V., Burgos, F., Casaburi, R., Coates, A., Crapo, R., Enright, P., van der Grinten, C., and P. Gustafsson (2005b). Standardisation of spirometry. Eur. Respir. J. 26, 319-338.
Moore, V.C. (2012). Spirometry: step by step. Breathe 8, 232-240.
OECD (2018a). OECD Guidance Document on Inhalation Toxicity Studies, GD 39.
OECD (2018b), Test No. 412: Subacute Inhalation Toxicity: 28-Day Study, OECD Guidelines for the Testing of Chemicals, Section 4, OECD Publishing, Paris, https://doi.org/10.1787/9789264070783-en.
OECD (2018), Test No. 413: Subchronic Inhalation Toxicity: 90-day Study, OECD Guidelines for the Testing of Chemicals, Section 4, OECD Publishing, Paris, https://doi.org/10.1787/9789264070806-en.
Park, Y., Ahn, C., and T.H. Kim (2021) Occupational and environmental risk factors of idiopathic pulmonary fibrosis: a systematic review and meta-analyses. Sci. Rep. 11, 4318.
Prada-Dacasa, P., Urpi, A., Sánchez-Benito, L., Bianchi, P., A. Quintana (2020). Measuring Breathing Patterns in Mice Using Whole-body Plethysmography. Bio. Protoc. 10, e3741.
Pelkonen, M., Notkola, I.-L., Nissinen, A., Tukiainen, H., and Koskela, H. (2006). Thirty-year cumulative incidence of chronic bronchitis and COPD in relation to 30-year pulmonary function and 40-year mortality: a follow-up in middle-aged rural men. Chest 130, 1129-1137.
Pellegrino, R., Viegi, G., Brusasco, V., Crapo, R., Burgos, F., Casaburi, R., Coates, A., van der Grinten, C., Gustafsson, P., and J. Hankinson (2005). Interpretative strategies for lung function tests. Eur. Respir. J. 26, 948-968.
Raghu, G., Remy-Jardin, M., Myers, J.L., Richeldi, L., Ryerson, C.J., Lederer, D.J., Behr, J., Cottin, V., Danoff, S.K., Morell, F., and K.R. Flaherty (2018). Diagnosis of idiopathic pulmonary fibrosis. An official ATS/ERS/JRS/ALAT clinical practice guideline. Am. J. Respir. Crit. Care Med. 198, e44-e68.
Reilly, J.P., Zhao, Z., Shashaty, M.G., Koyama, T., Christie, J.D., Lanken, P.N., Wang, C., Balmes, J.R., Matthay, M.A., Calfee, C.S. and L.B. Ware (2019). Low to moderate air pollutant exposure and acute respiratory distress syndrome after severe trauma. Am. J. Respir. Crit. Care Med. 199, 62-70.
Reinhard. C., Eder, G., Fuchs, H., Ziesenis, A., Heyder, J. and H. Schulz H (2002). Inbred strain variation in lung function. Mamm. Genome 13, 429-437.
RP: Measurement of lung function in small animals. J. Appl. Physiol. 123, 1039-1046.
Schikowski, T., Sugiri, D., Ranft, U., Gehring, U., Heinrich, J., Wichmann, H.E., et al. (2005). Long-term air pollution exposure and living close to busy roads are associated with COPD in women. Respir. Res. 6, 152.
Seeger, W., Adir, Y., Barberà, J.A., Champion, H., Coghlan, J.G., Cottin, V., De Marco, T., Galiè, N., Ghio, S., Gibbs, S. and F.J. Martinez (2013). Pulmonary hypertension in chronic lung diseases. J. Am. Coll. Cardiol. 62 Suppl. 25, D109-D116.
Sin, D. D., Wu, L., and S. P. Man (2005). The relationship between reduced lung function and cardiovascular mortality: a population-based study and a systematic review of the literature. Chest 127, 1952-1959.
Takezawa, J., Miller, F.J. and J.J. O'Neil (1980). Single-breath diffusing capacity and lung volumes in small laboratory mammals. J. Appl. Physiol. 48, 1052-1059.
Tantisuwat, A., and Thaveeratitham, P. (2014). Effects of smoking on chest expansion, lung function, and respiratory muscle strength of youths. J. Phys. Ther. Sci. 26, 167-170.
Trethewey, S. P., and G. I. Walters (2018). The Role of Occupational and Environmental Exposures in the Pathogenesis of Idiopathic Pulmonary Fibrosis: A Narrative Literature Review. Medicina (Kaunas, Lithuania) 54, 108.
Tsui, H.-C., Chen, C.-H., Wu, Y.-H., Chiang, H.-C., Chen, B.-Y., and Guo, Y.L. (2018). Lifetime exposure to particulate air pollutants is negatively associated with lung function in non-asthmatic children. Environ. Poll. 236, 953-961.
Vestbo, J., Anderson, W., Coxson, H.O., Crim, C., Dawber, F., Edwards, L., Hagan, G., Knobil, K., Lomas, D.A., MacNee, W. and E.K. Silverman (2008). Evaluation of COPD longitudinally to identify predictive surrogate end-points (ECLIPSE). Eur. Respir. J. 31, 869-73.
Wanger, J., Clausen, J.L., Coates, A., Pedersen, O.F., Brusasco, V., Burgos, F., Casaburi, R., Crapo, R., Enright, P., Van Der Grinten, C.P.M. and P. Gustafsson (2005). Standardisation of the measurement of lung volumes. Eur. Respir. J. 26, 511-522.
Weinstock, T, and J. McCannon (2017). Pulmonary Medicine. Pulmonary Function Testing. https://www.pulmonologyadvisor.com/home/decision-support-in-medicine/pulmonary-medicine/pulmonary-function-testing/ (accessed 22 March 2021). Decision Support in Medicine, LLC.
Wise, R. A. (2006). The value of forced expiratory volume in 1 second decline in the assessment of chronic obstructive pulmonary disease progression. Am. J. Med. 119, 4-11.
Zhang, L.P., Zhang, X., Duan, H.W., Meng, T., Niu, Y., Huang, C.F., et al. (2017). Long-term exposure to diesel engine exhaust induced lung function decline in a cross sectional study. Ind.l Health 55, 13-26.